Reaction: 2 L-homocysteine = 2 glutathione + L,L-homocystine
Not balanced or not checked.
Compounds:
- L-homocysteine (MNXM123; chebi:58199), C4H9NO2S, charge 0, SMILES [NH3+][C@@H](CCS)C(=O)[O-]
- glutathione (MNXM490899; chebi:57925), C10H16N3O6S, charge -1, SMILES [NH3+][C@@H](CCC(=O)N[C@@H](CS)C(=O)NCC(=O)[O-])C(=O)[O-]
- L,L-homocystine (MNXM734834; chebi:140613), C8H16N2O4S2, charge 0, SMILES [NH3+][C@@H](CCSSCC[C@H]([NH3+])C(=O)[O-])C(=O)[O-]

The same reaction in each source database:
- ModelSEED: 2 GSH + Homocystine = 2 Homocysteine

Names: glutathione--homocystine transhydrogenase
EC numbers: 1.8.4.1 (glutathione--homocystine transhydrogenase)
Source identifiers: ModelSEED rxn43652
MetaNetX MNXR185290
